PEA15: innate immunity interactions
Curated in InnateDB. Organism: Homo sapiens.

- AKT1 interacts with PEA15 (physical association). pull down, PMID 12808093
- MAPK1 interacts with PEA15 (physical association). anti tag coimmunoprecipitation, PMID 17255949; two hybrid, PMID 11702783; affinity chromatography technology, PMID 17255949
- MAPK3 interacts with PEA15 (physical association). two hybrid, PMID 11702783; two hybrid, PMID 21900206
- PEA15 interacts with Mapk1 (physical association). pull down, PMID 11702783
- Phosphorylation of PEA15 by AKT1 (phosphorylation reaction; AKT1 as enzyme, PEA15 as enzyme target). in-gel kinase assay, kidney cell line, PMID 12808093